EC 1.20.4.1: arsenate reductase (glutaredoxin) (BRENDA)
Reaction: arsenate + glutaredoxin = arsenite + glutaredoxin disulfide + H2O
Class: Oxidoreductases > Acting on phosphorus or arsenic in donors > With disulfide as acceptor
Synonyms: Acr2, Acr2p, ACR3-ArsC, All0195, AR, ArsC, arsenate reductase, EC 1.97.1.5, gene arsC proteins, glutaredoxin, glutathione:arsenate oxidoreductase, Grx, PcAcr2, proteins (specific proteins and subclasses), gene arsC, PvGRX5, reductase, arsenate, slr0946, SynArsC
MetaCyc pathways: arsenate detoxification I; arsenate detoxification III; arsenate reduction (respiratory); arsenic detoxification (plants); arsenic detoxification (yeast); arsonoacetate degradation
BRENDA pathways: non-pathway related

Protein in Pteris vittata: Chinese brake fern, an arsenic hyperaccumulator; 5fold increase in enzyme activity after 9 days treatment with 2 mM arsenate [Duan 2005]; ACR2 (Q1A5X4) [Ellis 2006, Sundaram 2008]
Reaction and mechanism in Pteris vittata: arsenate + glutathione + glutaredoxin = arsenite + a glutaredoxin-glutathione disulfide + H2O (reaction mechanism) [Duan 2005]
Natural substrates and products in Pteris vittata: arsenate + reduced glutathione -> arsenite + glutathione (enzyme plays an important role in detoxification of arsenate) [Duan 2005]
Substrates and products in Pteris vittata: arsenate + reduced glutathione -> arsenite + glutathione [Duan 2005, Ellis 2006]; no substrate: phosphate, nitrate [Duan 2005]; both glutathione-SH and glutaredoxin are required for activity. No substrate: phosphate [Ellis 2006]; arsenate + reduced glutaredoxin -> arsenite + oxidized glutaredoxin [Sundaram 2008]
Cofactors in Pteris vittata: glutathione [Duan 2005]
Activators (+) in Pteris vittata: enzyme is arsenate-inducible [Duan 2005]; arsenate (10 mM increases enzyme activity by 1.6fold) [Sundaram 2008]
Inhibitors (-) in Pteris vittata: arsenite (noncompetitive) [Duan 2005]; phosphate (competitive) [Duan 2005]
KM in Pteris vittata: 0.57 mM for reduced glutathione (pH 6.5, 30°C) [Duan 2005]; 2.3 mM for arsenate (pH 6.5, 30°C) [Duan 2005]; 2.33 mM for arsenate (pH 6.5, 30°C) [Duan 2005]; 28 mM for arsenate (pH 6.5) [Ellis 2006]
Specific activity in Pteris vittata: in vivo activity after feeding experiments [Duan 2005]; 4.8 µmol/min/mg (isolated roots in arsenate containiing culture medium, basic level) [Duan 2005]; 24 µmol/min/mg (isolated roots in arsenate containiing culture medium, induced for 9 h by arsenate) [Duan 2005]
Source tissue in Pteris vittata: frond [Duan 2005]; no activity in shoot, arsenite is the main storage form in the fern fronds [Duan 2005]; no enzymic activity in shoots [Duan 2005]; root [Duan 2005]; gametophyte (enzyme activity is constitutive and unaffected by presence of arsenate) [Ellis 2006]
Variants in Pteris vittata: C67A (loss of both GRX activity and arsenic resistance) [Sundaram 2008]
pH optimum in Pteris vittata: 6.5 [Duan 2005]; 6.5 (broad optimum) [Duan 2005]; 8 [Sundaram 2008]
pH range in Pteris vittata: 5.5-7 [Duan 2005]; 5.5-7.5 (90% of maximal activity at pH 5.5, 60% at pH 7.5) [Duan 2005]; 5.5 (90% of maximum activity) [Duan 2005]; 7.5 (60% of maximum activity) [Duan 2005]
Temperature optimum in Pteris vittata: 20-50 °C (broad optimum) [Duan 2005]
Temperature range in Pteris vittata: 20-50 °C [Duan 2005]; 20-50 °C (broad) [Duan 2005]
Cloning in Pteris vittata: sequence contains a variation of conserved motif HCX5R where R is replaced by S [Ellis 2006]; gene Pv5-6 encoding PvGrx5 expressed in Escherichia coli strain XL-1 Blue. PvGrx5 expressed in Escherichia coli mutants in which the arsenic resistance genes of the ars operon are deleted (strain AW3110), a deletion of the gene for the ArsC arsenate reductase (strain WC3110), and a strain in which the ars operon is deleted and the gene for the GlpF aquaglyceroporin is disrupted (strain OSBR1) [Sundaram 2008]
Purification in Pteris vittata: affinity purified [Sundaram 2008]
Application in Pteris vittata: degradation (PvGrx5 has a role in regulating intracellular arsenite levels, by either directly or indirectly modulating the aquaglyceroporin) [Sundaram 2008]
Names used in Pteris vittata: AR [Duan 2005]; arsenate reductase [Duan 2005]; PcAcr2 [Ellis 2006]; glutaredoxin [Sundaram 2008]; Grx [Sundaram 2008]; PvGRX5 [Sundaram 2008]

Protein in Escherichia coli: studied in [Liu 1997, Liu 1995, Gladysheva 1994, Shi 1999, Gladysheva 1996]
Natural substrates and products in Escherichia coli: arsenate + reduced glutaredoxin -> arsenite + oxidized glutaredoxin (the enzyme is involved in bacterial arsenic resistance) [Liu 1997, Liu 1995, Gladysheva 1994, Shi 1999, Gladysheva 1996]
Substrates and products in Escherichia coli: arsenate + reduced glutaredoxin -> arsenite + oxidized glutaredoxin (the first step of the reaction is the binding of arsenate, followed by the interaction of the enzyme-arsenate complex with GSH. A reaction scheme is hypothesized in which the enzyme forms a mixed disulfide between the Cys-12 thiolate of ArsC and GSH. Glutaredoxin would then be required to resolve the mixed disulfide, regenerating reduced ArsC) [Liu 1997]; arsenate + reduced glutaredoxin -> arsenite + oxidized glutaredoxin (C12 is located at the active site and is required for catalysis) [Liu 1995]; arsenate + reduced glutaredoxin -> arsenite + oxidized glutaredoxin (strong specificity for arsenate) [Gladysheva 1994]; arsenate + reduced glutaredoxin -> arsenite + oxidized glutaredoxin (thioredoxin is not effective as electron donor) [Gladysheva 1994]; arsenate + glutaredoxin 1 <=> arsenite + glutaredoxin 1 disulfide + H2O [Shi 1999]; arsenate + glutaredoxin 2 <=> arsenite + glutaredoxin 1 disulfide + H2O [Shi 1999]; arsenate + glutaredoxin 2 <=> arsenite + glutaredoxin 2 disulfide + H2O [Shi 1999]; arsenate + glutaredoxin 3 <=> arsenite + glutaredoxin 1 disulfide + H2O [Shi 1999]; arsenate + glutaredoxin 3 <=> arsenite + glutaredoxin 3 disulfide + H2O [Shi 1999]; arsenate + reduced glutaredoxin -> arsenite + oxidized glutaredoxin (the enzyme uses GSH with glutaredoxin as electron donor. Glutaredoxin 2 is the most effective hydrogen donor for the reduction of arsenate. During the catalytic cycle, ArsC forms a mixed disulfide with GSH before being reduced by glutaredoxin to regenerate the active ArsC reductase) [Shi 1999]
Activators (+) in Escherichia coli: GSH (required) [Liu 1997, Liu 1995]; GSH (glutathione is not effective as electron donor) [Gladysheva 1994]; GSH (the enzyme uses GSH with glutaredoxin as electron donor) [Shi 1999]
Inhibitors (-) in Escherichia coli: iodoacetate (inactivates wild type enzyme and mutant enzyme C106S, in presence of substrate, arsenate, or the competitive inhibitors phosphate or sulfate, the rate of the alkylation is reduced) [Liu 1995]; NEM [Liu 1995, Gladysheva 1994]; arsenite [Gladysheva 1994]; phosphate (poor) [Gladysheva 1994]; diethyldicarbonate [Gladysheva 1996]
KM in Escherichia coli: 8 mM for arsenate [Gladysheva 1994]; 0.000003 mM for glutaredoxin 2 [Shi 1999]; 0.0042 mM for glutaredoxin 1 [Shi 1999]; 0.3 mM for glutaredoxin 3 [Shi 1999]
kcat in Escherichia coli: 0.09 s-1 for glutaredoxin 3 [Shi 1999]; 0.14 s-1 for glutaredoxin 2 [Shi 1999]; 0.3 s-1 for glutaredoxin 1 [Shi 1999]
Variants in Escherichia coli: A11W (same Km for arsenate as the wild type with maximal velocity approximately half that of the wild type enzyme) [Liu 1997]; A11W/C12S (catalytic inactive mutation) [Liu 1997]; Y7W (same Km and maximal velocity as the wild type) [Liu 1997]; C106G (the maximal velocity is approximately half that of the wild type enzyme) [Liu 1995]; C12S (catalytically inactive mutant) [Liu 1995]
pH optimum in Escherichia coli: 6.3-6.8 [Gladysheva 1994]
Temperature optimum in Escherichia coli: reductase activity increases from 10°C to 40°C [Gladysheva 1994]

Protein in Synechocystis sp.: arsC (P74313) (ArsC protein from cyanobacterium Synechocystis sp. strain PCC 6803 (SynArsC) is related to the thioredoxin-dependent ArsC family, but uses the glutathione/glutaredoxin system for arsenate reduction (thioredoxin/glutaredoxin hybrid arsenate reductase)) [Yu 2010]; arsC (P74313) [Kim 2012]
Substrates and products in Synechocystis sp.: chemical shift assignments of 1H, 13C and 15N atoms for the reduced form the enzyme [Yu 2010]; arsenate + reduced glutaredoxin -> arsenite + oxidized glutaredoxin [Kim 2012]
Cofactors in Synechocystis sp.: glutaredoxin [Yu 2010]; glutathione [Yu 2010]; glutaredoxin (replacement of the active-site Cys15 by serine completely eliminates the ability of glutatredoxin A to serve as an electron donor. Replacement of either of the two cysteine residues distant from the active site, i.e., Cys 36 and Cys70, has no effect on the electron-donating ability of glutaredoxin) [Kim 2012]
KM in Synechocystis sp.: 0.0002 mM for arsenate (wild-type, pH 7.5, temperature not specified in the publication) [Kim 2012]; 0.0002 mM for arsenate (mutant C13A, pH 7.5, temperature not specified in the publication) [Kim 2012]; 0.0002 mM for arsenate (mutant C35A, pH 7.5, temperature not specified in the publication) [Kim 2012]
Variants in Synechocystis sp.: C13A (114% of wild-type vmax) [Kim 2012]; C35A (l00% of wild-type vmax) [Kim 2012]; C80A (less than 2% of wild-type vmax) [Kim 2012]; C80A/C82A (less than 2% of wild-type vmax) [Kim 2012]; C82A (less than 2% of wild-type vmax) [Kim 2012]; C8A (less than 2% of wild-type vmax) [Kim 2012]
Subunits in Synechocystis sp.: x * 14400, SDS-PAGE [Yu 2010]; x * 15000, SDS-PAGE, x* 15507, MALDI-TOF, His-tagged recombinant protein [Kim 2012]
Molecular weight in Synechocystis sp.: 14400 Da [Yu 2010]; 14400 Da (x * 14400, SDS-PAGE) [Yu 2010]; 15000 Da (x * 15000, SDS-PAGE, x* 15507, MALDI-TOF, His-tagged recombinant protein) [Kim 2012]
Crystal structure in Synechocystis sp.: in silico modeling of disulfide bonds into the solution NMR structure of the fully-reduced enzyme. C8/C82 and C80C82 disulfides are equally consistent [Kim 2012]
Cloning in Synechocystis sp.: expressed in Escherichia coli as a His-tagged fusion protein [Yu 2010]; expression in Escherichia coli [Kim 2012]
Purification in Synechocystis sp.: using Ni-NTA chromatography, gel filtration [Yu 2010]
Names used in Synechocystis sp.: arsenate reductase [Yu 2010]; slr0946 [Yu 2010]; SynArsC [Yu 2010]; ArsC [Kim 2012]

Protein in Arabidopsis thaliana: studied in [Duan 2005, Dhankher 2006]
Natural substrates and products in Arabidopsis thaliana: arsenate + reduced acceptor -> arsenite + acceptor [Duan 2005]
Substrates and products in Arabidopsis thaliana: arsenate + reduced glutathione -> arsenite + glutathione [Duan 2005]
Cofactors in Arabidopsis thaliana: glutathione [Duan 2005]
Specific activity in Arabidopsis thaliana: 2 µmol/min/mg (shoot) [Duan 2005]; 3.55 µmol/min/mg (root) [Duan 2005]
Source tissue in Arabidopsis thaliana: root [Duan 2005]; shoot [Duan 2005, Dhankher 2006]
Variants in Arabidopsis thaliana: a disruption mutant is inactive [Duan 2005]; redcution of enzyme expression by RNAi to 2% of wild-type level. Knockdown plant lines are more sensitive to high concentrations of arsenate, but not arsenite and accumulate 10- to 16fold more arsenic in shoots than wild-type when grown on arsenate medium [Dhankher 2006]
Subunits in Arabidopsis thaliana: x * 14500, calculated and SDS-PAGE [Dhankher 2006]
Molecular weight in Arabidopsis thaliana: 14500 Da (x * 14500, calculated and SDS-PAGE) [Dhankher 2006]
pH optimum in Arabidopsis thaliana: 6.5 (assay at) [Duan 2005]
Temperature optimum in Arabidopsis thaliana: 30 °C (assay at) [Duan 2005]
pI in Arabidopsis thaliana: 8.9 (calculated) [Dhankher 2006]
Cloning in Arabidopsis thaliana: expression in Escherichia coli complements phenotypes [Dhankher 2006]
Names used in Arabidopsis thaliana: AR [Duan 2005]; arsenate reductase [Duan 2005]; Acr2 [Dhankher 2006]

Protein in Saccharomyces cerevisiae: studied in [Mukhopadhyay 2000, Verma 2016]
Natural substrates and products in Saccharomyces cerevisiae: arsenate + glutaredoxin -> arsenite + glutaredoxin disulfide + H2O [Verma 2016]
Substrates and products in Saccharomyces cerevisiae: arsenate + reduced glutaredoxin -> arsenite + oxidized glutaredoxin (thioredoxin is unable to support arsenate reduction. The N-terminal Cys residue is essential for arsenate reductase activity. During the catalytic cycle, Acr2p forms a mixed disulfide with GSH before being reduced vby glutaredoxin to regenerate the active Acr2p reductase) [Mukhopadhyay 2000]; arsenate + glutaredoxin C7 -> arsenite + glutaredoxin C7 disulfide + H2O [Verma 2016]; arsenate + glutaredoxin C72.1 -> arsenite + glutaredoxin C72.1 disulfide + H2O [Verma 2016]
Activators (+) in Saccharomyces cerevisiae: GSH (required) [Mukhopadhyay 2000]
Inhibitors (-) in Saccharomyces cerevisiae: arsenite [Mukhopadhyay 2000]; phosphate (poor) [Mukhopadhyay 2000]
KM in Saccharomyces cerevisiae: 0.000002 mM for glutaredoxin (glutaredoxin 2 from E. coli) [Mukhopadhyay 2000]; 0.0001 mM for glutaredoxin (glutaredoxin 3 from E. coli) [Mukhopadhyay 2000]; 0.0006 mM for glutaredoxin (glutaredoxin 1p from Saccharomyces cerevisiae or glutaredoxin 1 from E. coli) [Mukhopadhyay 2000]
Subunits in Saccharomyces cerevisiae: dimer (2 * 16822, calculation from nucleotide sequence) [Mukhopadhyay 2000]
Molecular weight in Saccharomyces cerevisiae: 16822 Da (2 * 16822, calculation from nucleotide sequence) [Mukhopadhyay 2000]; 34000 Da (gel filtration) [Mukhopadhyay 2000]
pH optimum in Saccharomyces cerevisiae: 4.5-6.5 [Mukhopadhyay 2000]
Cloning in Saccharomyces cerevisiae: cloned into the bacterial expression vector and expressed in Escherichia coli as a C-terminal histidine-tagged protein [Mukhopadhyay 2000]
Names used in Saccharomyces cerevisiae: Acr2 [Verma 2016]; AsV reductase [Verma 2016]

Protein in Nostoc sp.: Q8Z0A3 [Pandey 2013]
Substrates and products in Nostoc sp.: arsenate + reduced glutaredoxin -> arsenite + oxidized glutaredoxin [Pandey 2013]; arsenate + reduced glutaredoxin -> arsenite + oxidized glutaredoxin (enzyme catalyzes the oxidation of NADPH coupled with reduction of arsenate in the presence of glutathione reductase, glutathione and glutaredoxin) [Pandey 2013]
Function in Nostoc sp.: physiological function (enzyme complements the arsenate-sensitive phenotype of Escherichia coli) [Pandey 2013]; physiological function (protein functionally complements the arsenate reductase-deficient sodium arsenate-hypersensitive phenotype of Escherichia coli strain WC3110) [Pandey 2013]
Expression in Nostoc sp.: up-regulated (enhanced expression under sodium arsenate stress) [Pandey 2013]
Subunits in Nostoc sp.: x * 13624, calculated [Pandey 2013]
Molecular weight in Nostoc sp.: 13624 Da (x * 13624, calculated) [Pandey 2013]
pI in Nostoc sp.: 8.9 (calculated) [Pandey 2013]
Thermal stability in Nostoc sp.: 65 °C (stable up to) [Pandey 2013]
Crystal structure in Nostoc sp.: comparative homology modeling. Along with Cys11, the residues like Ile8, Pro9, Asn10, Gly12, Thr13, Cys14, Lys15, and Phe18 also show coordination with arsenate [Pandey 2013]; molecular modeling and docking with asenate oxyanion. Residues Cys11, Ile8, Pro9, Asn10, Gly12, Thr13, Cys14, Lys15, and Phe18 show coordination with arsenate [Pandey 2013]
Cloning in Nostoc sp.: expression in Escherichia coli [Pandey 2013]
Names used in Nostoc sp.: All0195 [Pandey 2013]

Protein in Myxococcus xanthus: studied in [Mori 2014]
Natural substrates and products in Myxococcus xanthus: arsenite + acceptor -> arsenate + reduced acceptor (high activity) [Mori 2014]
Substrates and products in Myxococcus xanthus: arsenate + glutaredoxin -> arsenite + glutaredoxin disulfide + H2O [Mori 2014]; arsenate + glutathione -> arsenite + glutathione disulfide + H2O [Mori 2014]; the enzyme exhibits weak phosphatase activity toward 4-nitrophenyl phosphate [Mori 2014]
Metals and ions in Myxococcus xanthus: the enzyme is not stimulated by 1 mM MgCl2, MnCl2, CuCl2, CaCl2, ZnCl2, NiCl2, FeCl2 or FeCl3 [Mori 2014]
Activators (+) in Myxococcus xanthus: dithiothreitol (enzyme activity is increased about 1.5fold by the addition of 2 mM dithiothreitol) [Mori 2014]; 1 mM EDTA has no apparent effect on enzyme activity [Mori 2014]
KM in Myxococcus xanthus: 4.3 mM for arsenate (at pH 9.0, temperature not specified in the publication) [Mori 2014]
Subunits in Myxococcus xanthus: x * 16000, SDS-PAGE [Mori 2014]
pH optimum in Myxococcus xanthus: 9 [Mori 2014]
Temperature optimum in Myxococcus xanthus: 50 °C [Mori 2014]
Names used in Myxococcus xanthus: ARSA [Mori 2014]; MXAN_0575 [Mori 2014]

Protein in Oryza sativa: studied in [Duan 2005]
Natural substrates and products in Oryza sativa: arsenate + reduced acceptor -> arsenite + acceptor [Duan 2005]
Substrates and products in Oryza sativa: arsenate + reduced glutathione -> arsenite + glutathione [Duan 2005]
Cofactors in Oryza sativa: glutathione [Duan 2005]
Specific activity in Oryza sativa: 2.45 µmol/min/mg (root) [Duan 2005]; 3.84 µmol/min/mg (shoot) [Duan 2005]
Source tissue in Oryza sativa: root [Duan 2005]; shoot [Duan 2005]
pH optimum in Oryza sativa: 6.5 (assay at) [Duan 2005]
Temperature optimum in Oryza sativa: 30 °C (assay at) [Duan 2005]
Names used in Oryza sativa: AR [Duan 2005]; arsenate reductase [Duan 2005]

Protein in Homo sapiens: glyceraldehyde-3-phosphate dehydrogenase working as arsenate reductase [Gregus 2005]
Reaction and mechanism in Homo sapiens: arsenate + glutathione + glutaredoxin = arsenite + a glutaredoxin-glutathione disulfide + H2O (arsenate reduction by glyceraldehyde-3-phosphate dehydrogenase may take place during or as a consequence of, the arsenolytic cleavage of the thioester bond formed between the enzymes C149 and the 3-phosphoglycerol moiety of the substrate) [Gregus 2005]
Substrates and products in Homo sapiens: arsenate + reduced glutathione + NAD+ + glyceraldehyde-3-phosphate -> arsenite + glutathione + ? [Gregus 2005]
Inhibitors (-) in Homo sapiens: ADP (moderate) [Gregus 2005]; ATP (moderate) [Gregus 2005]; Koningic acid (inhibition of both classical enzymic and arsentate reductase activities of glyceraldehyde-3-phosphate dehydrogenase) [Gregus 2005]; NADH (strong) [Gregus 2005]
Source tissue in Homo sapiens: erythrocyte [Gregus 2005]

Protein in Rattus norvegicus: glyceraldehyde-3-phosphate dehydrogenase working as arsenate reductase [Gregus 2005]
Substrates and products in Rattus norvegicus: arsenate + reduced glutathione + NAD+ + glyceraldehyde-3-phosphate -> arsenite + glutathione + ? [Gregus 2005]
Inhibitors (-) in Rattus norvegicus: ADP (moderate) [Gregus 2005]; ATP (moderate) [Gregus 2005]; Koningic acid (inhibition of both classical enzymic and arsentate reductase activities of glyceraldehyde-3-phosphate dehydrogenase) [Gregus 2005]; NADH (strong) [Gregus 2005]
Localisation in Rattus norvegicus: cytosol (besides glyceraldehyde-3-phosphate dehydrogenase, presence of other enzymes contributing to arsenate reduction) [Gregus 2005]
Source tissue in Rattus norvegicus: liver [Gregus 2005]

Protein in Synechocystis sp. PCC 6803: studied in [Hu 2015]
Natural substrates and products in Synechocystis sp. PCC 6803: arsenate + glutaredoxin -> arsenite + glutaredoxin disulfide + H2O [Hu 2015]
Substrates and products in Synechocystis sp. PCC 6803: the enzyme requires the glutaredoxin system for its reactivation [Hu 2015]
Cloning in Synechocystis sp. PCC 6803: expressed in Escherichia coli BL21(DE3) cells [Hu 2015]
Purification in Synechocystis sp. PCC 6803: Q-Sepharose column chromatography, Ni-NTA column chromatography, and Superdex 75 gel filtration [Hu 2015]
Names used in Synechocystis sp. PCC 6803: ArsC [Hu 2015]

Protein in Staphylococcus aureus: arsC (P0A006) [Roos 2006]
Reaction and mechanism in Staphylococcus aureus: arsenate + glutathione + glutaredoxin = arsenite + a glutaredoxin-glutathione disulfide + H2O (first reaction step is a nucleophilic displacement reaction by C10 on dianionic arsenate. Second step is a preferential nucleophilic attack of C82 on the monoanionic C10-arsenate intermediate stabilized by S17. Thiolate form of C82 is stabilized by an eight-residue alpha helix flanked by C82 and C89 and a hydrogen bond with T11. during the final step, C89 is activated as a nucleophile by structural alterations of the redox helix) [Roos 2006]
Variants in Staphylococcus aureus: N13A (decrease in activity due to lower local softness, analysis of S-As bond length, Wiberg bond orders, lewaving group energy and nucleofugality) [Roos 2006]; R16A (decrease in activity due to lower local softness, analysis of S-As bond length, Wiberg bond orders, lewaving group energy and nucleofugality) [Roos 2006]; S17A (decrease in activity due to lower local softness, analysis of S-As bond length, Wiberg bond orders, lewaving group energy and nucleofugality) [Roos 2006]

Protein in Mycobacterium tuberculosis: studied in [Wu 2010]
Function in Mycobacterium tuberculosis: physiological function (as a dual functional protein (arsenite channel and arsenate reductase) ACR3-ArsC rescues a yeast strain that is highly sensitive to arsenate due to deletion of the ACR2 reductase and all transport proteins for arsenite, ACR3, Fps1, and the vacuolar ABC transporter Ycf1 for arsenite-thiol conjugates) [Wu 2010]
Names used in Mycobacterium tuberculosis: ACR3-ArsC (gene name, protein comprises two domains an aquaglyceroporin-derived N-terminal channel-like part fused to a C-terminal enzyme domain with similarity to ArsC arsenate reductase) [Wu 2010]; arsenate reductase [Wu 2010]

Protein in Cronobacter sakazakii: ESA_pESA3p05485 (A7MRG2) [Chaturvedi 2013]
Substrates and products in Cronobacter sakazakii: arsenate + reduced glutaredoxin -> arsenite + oxidized glutaredoxin (glutaredoxin functions as the electron donor for arsenate reduction) [Chaturvedi 2013]
Crystal structure in Cronobacter sakazakii: molecular modeing of structure. Residues Cys12, Arg60, Arg94, and Arg107 are identified as metal binding residues [Chaturvedi 2013]
Names used in Cronobacter sakazakii: ArsC [Chaturvedi 2013]

Protein in Saccharomyces cerevisiae BY4741: studied in [Verma 2016]
Natural substrates and products in Saccharomyces cerevisiae BY4741: arsenate + glutaredoxin -> arsenite + glutaredoxin disulfide + H2O [Verma 2016]
Substrates and products in Saccharomyces cerevisiae BY4741: arsenate + glutaredoxin C7 -> arsenite + glutaredoxin C7 disulfide + H2O [Verma 2016]; arsenate + glutaredoxin C72.1 -> arsenite + glutaredoxin C72.1 disulfide + H2O [Verma 2016]

Protein in Nostoc sp. PCC 7120: Q8Z0A3 [Pandey 2013]
Substrates and products in Nostoc sp. PCC 7120: arsenate + reduced glutaredoxin -> arsenite + oxidized glutaredoxin [Pandey 2013]; arsenate + reduced glutaredoxin -> arsenite + oxidized glutaredoxin (enzyme catalyzes the oxidation of NADPH coupled with reduction of arsenate in the presence of glutathione reductase, glutathione and glutaredoxin) [Pandey 2013]

Protein in Cronobacter sakazakii ATCC BAA-894: ESA_pESA3p05485 (A7MRG2) [Chaturvedi 2013]
Substrates and products in Cronobacter sakazakii ATCC BAA-894: arsenate + reduced glutaredoxin -> arsenite + oxidized glutaredoxin (glutaredoxin functions as the electron donor for arsenate reduction) [Chaturvedi 2013]

References:
[Mukhopadhyay 2000] Mukhopadhyay, R.; Shi, J.; Rosen, B.P. Purification and characterization of Acr2p, the Saccharomyces cerevisiae arsenate reductase (2000), J. Biol. Chem., 275, 21149-21157.
[Liu 1997] Liu, J.; Rosen, B.P. Ligand interactions of the ArsC arsenate reductase (1997), J. Biol. Chem., 272, 21084-21089.
[Liu 1995] Liu, J.; Gladysheva, T.B.; Lee, L.; Rosen, B.P. Identification of an essential cysteinyl residue in the ArsC arsenate reductase of plasmid R773 (1995), Biochemistry, 34, 13472-13476.
[Gladysheva 1994] Gladysheva, T.B.; Oden, K.L.; Rosen, B.P. Properties of the arsenate reductase of plasmid R773 (1994), Biochemistry, 33, 7288-7293.
[Shi 1999] Shi, J.; Vlamis-Gardikas, A.; Aslund, F.; Holmgren, A.; Rosen, B.P. Reactivity of glutaredoxins 1,2 and 3 from Escherichia coli shows that glutaredoxin 2 is the primary hydrogen donor to ArsC-catalazed arsenate reduction (1999), J. Biol. Chem., 274, 36039-36042.
[Gladysheva 1996] Gladysheva, T.; Liu, J.; Rosen, B.P. His-8 lowers the pKa of the essential Cys-12 residue of the ArsC arsenate reductase of plasmid R773 (1996), J. Biol. Chem., 271, 33256-33260.
[Duan 2005] Duan, G.L.; Zhu, Y.G.; Tong, Y.P.; Cai, C.; Kneer, R. Characterization of arsenate reductase in the extract of roots and fronds of Chinese brake fern, an arsenic hyperaccumulator (2005), Plant Physiol., 138, 461-469.
[Roos 2006] Roos, G.; Loverix, S.; Brosens, E.; Van Belle, K.; Wyns, L.; Geerlings, P.; Messens, J. The activation of electrophile, nucleophile and leaving group during the reaction catalysed by pI258 arsenate reductase (2006), Chembiochem, 7, 981-989.
[Ellis 2006] Ellis, D.R.; Gumaelius, L.; Indriolo, E.; Pickering, I.J.; Banks, J.A.; Salt, D.E. A novel arsenate reductase from the arsenic hyperaccumulating fern Pteris vittata (2006), Plant Physiol., 141, 1544-1554.
[Dhankher 2006] Dhankher, O.P.; Rosen, B.P.; McKinney, E.C.; Meagher, R.B. Hyperaccumulation of arsenic in the shoots of Arabidopsis silenced for arsenate reductase (ACR2) (2006), Proc. Natl. Acad. Sci. USA, 103, 5413-5418.
[Gregus 2005] Gregus, Z.; Nemeti, B. The glycolytic enzyme glyceraldehyde-3-phosphate dehydrogenase works as an arsenate reductase in human red blood cells and rat liver cytosol (2005), Toxicol. Sci., 85, 859-869.
[Sundaram 2008] Sundaram, S.; Rathinasabapathi, B.; Ma, L.Q.; Rosen, B.P. An arsenate-activated glutaredoxin from the arsenic hyperaccumulator fern Pteris vittata L. regulates intracellular arsenite (2008), J. Biol. Chem., 283, 6095-6101.
[Yu 2010] Yu, C.; Xia, B.; Jin, C. (1)H, (13)C and (15)N resonance assignments of the arsenate reductase from Synechocystis sp. strain PCC 6803 (2010), Biomol. NMR Assign., 5, 85-87.
[Wu 2010] Wu, B.; Song, J.; Beitz, E. Novel channel enzyme fusion proteins confer arsenate resistance (2010), J. Biol. Chem., 285, 40081-40087.
[Kim 2012] Kim, S.G.; Chung, J.S.; Sutton, R.B.; Lee, J.S.; Lopez-Maury, L.; Lee, S.Y.; Florencio, F.J.; Lin, T.; Zabet-Moghaddam, M.; Wood, M.J.; Nayak, K.; Madem, V.; Tripathy, J.N.; Kim, S.K.; Knaff, D.B. Redox, mutagenic and structural studies of the glutaredoxin/arsenate reductase couple from the cyanobacterium Synechocystis sp. PCC 6803 (2012), Biochim. Biophys. Acta, 1824, 392-403.
[Pandey 2013] Pandey, S.; Shrivastava, A.K.; Singh, V.K.; Rai, R.; Singh, P.K.; Rai, S.; Rai, L.C. A new arsenate reductase involved in arsenic detoxification in Anabaena sp. PCC7120 (2013), Funct. Integr. Genomics, 13, 43-55.
[Chaturvedi 2013] Chaturvedi, N.; Singh, V.K.; Pandey, P.N. Computational identification and analysis of arsenate reductase protein in Cronobacter sakazakii ATCC BAA-894 suggests potential microorganism for reducing arsenate (2013), J. Struct. Funct. Genomics, 14, 37-45.
[Hu 2015] Hu, C.; Yu, C.; Liu, Y.; Hou, X.; Liu, X.; Hu, Y.; Jin, C. A hybrid mechanism for the Synechocystis arsenate reductase revealed by structural snapshots during arsenate reduction (2015), J. Biol. Chem., 290, 22262-22273 .
[Mori 2014] Mori, Y.; Kimura, Y. Myxococcus xanthus low-molecular-weight protein tyrosine phosphatase homolog, ArsA, possesses arsenate reductase activity (2014), J. Biosci. Bioeng., 118, 10-13 .
[Verma 2016] Verma, P.K.; Verma, S.; Meher, A.K.; Pande, V.; Mallick, S.; Bansiwal, A.K.; Tripathi, R.D.; Dhankher, O.P.; Chakrabarty, D. Overexpression of rice glutaredoxins (OsGrxs) significantly reduces arsenite accumulation by maintaining glutathione pool and modulating aquaporins in yeast (2016), Plant Physiol. Biochem., 106, 208-217 .